MNXR183602: protein O-GlcNAcase

Reaction: Glycoprotein-L-serine-or-L-threonine (MNXM1091412) + N-acetyl-alpha-D-glucosamine (MNXM97255) = D-Glc-NAc--Glycoproteins (MNXM744247) + H2O (WATER)
Mass and charge balanced.
Compounds:
- Glycoprotein-L-serine-or-L-threonine (MNXM1091412; seedM:cpd36555), C3H5NO2*3, charge 1, SMILES [*][NH2+][C@H](C([*])=O)C([*])O
- N-acetyl-alpha-D-glucosamine (MNXM97255; chebi:44278), C8H15NO6, charge 0, SMILES CC(=O)N[C@@H]1[C@@H](O)[C@H](O)[C@@H](CO)O[C@@H]1O
- D-Glc-NAc--Glycoproteins (MNXM744247; seedM:cpd36504), C11H18N2O7*3, charge 1, SMILES [*][NH2+][C@H](C([*])=O)C([*])O[C@@H]1O[C@H](CO)[C@@H](O)[C@H](O)[C@H]1NC(C)=O
- H2O (WATER; mnx:WATER), H2O, charge 0, SMILES [H]O[H]
EC numbers: 3.2.1.169 (protein O-GlcNAcase)

The same reaction in each source database:
- ModelSEED rxn40663: H2O + D-Glc-NAc--Glycoproteins = N-acetyl-alpha-D-glucosamine + Glycoprotein-L-serine-or-L-threonine
